Curated chemical-gene interactions, Comparative Toxicogenomics Database
Organism: Mus musculus

The compound results in decreased activity of protein:
- Ace2 (PMID 26851370)

Interactions in context:
- the compound inhibits the reaction [angiotensin I (1-7) promotes the reaction [Glucose results in increased secretion of INS1 protein]] (PMID 28559246)
- the compound promotes the reaction [Glucose results in increased secretion of INS1 protein] (PMID 28559246)

Compound: DX600 peptide (MeSH C556151)
